pyoverdine synthetase F (pvdF, PA2396)

Organism: Pseudomonas aeruginosa PAO1
Location: Cytoplasmic
General function: pyoverdine biosynthetic process, response to stimulus, biosynthetic process, pyoverdine biosynthetic process
Specific function: hydroxymethyl-, formyl- and related transferase activity, formyl-CoA transferase activity

Gene Ontology:
Function: hydroxymethyl-, formyl- and related transferase activity; formyl-CoA transferase activity
Process: pyoverdine biosynthetic process; response to stimulus; biosynthetic process; pyoverdine biosynthetic process